MNXR158886: HMR 9609

Reaction: 2 Na(+) [side 1] + biotin [side 1] = 2 Na(+) [side 2] + biotin [side 2]
Mass and charge balanced. Transport between compartments.

The same reaction in each source database:
- BiGG HMR_9609 (HMR 9609): Biotin [cytosol] + 2 Sodium [cytosol] = Biotin [extracellular] + 2 Sodium [extracellular]
- Rhea 73375: biotin(out) + 2 Na(+)(out) = biotin(in) + 2 Na(+)(in)
- VMH HMR_9609: 2 Sodium [extracellular] + Biotin [extracellular] => 2 Sodium [cytosol] + Biotin [cytosol]
